Organism: Mycolicibacterium vanbaalenii (strain DSM 7251 / JCM 13017 / BCRC 16820 / KCTC 9966 / NRRL B-24157 / PYR-1) (Mycobacterium vanbaalenii)

Sub-pathway: L-tryptophan from chorismate
Step 2 of 5: Anthranilate phosphoribosyltransferase, gene trpD (Mvan_3556), UniProt A1TB00, EC 2.4.2.18
  N-(5-phospho-beta-D-ribosyl)anthranilate + diphosphate = 5-phospho-alpha-D-ribose 1-diphosphate + anthranilate [RHEA:11768]
  Cofactors: Mg(2+)
  Function: Catalyzes the transfer of the phosphoribosyl group of 5-phosphorylribose-1-pyrophosphate (PRPP) to anthranilate to yield N-(5'-phosphoribosyl)-anthranilate (PRA).
  Evidence for the pathway: by sequence model
Step 3 of 5: Phosphoribosyl isomerase A, gene priA (Mvan_2808), UniProt A1T8W5, EC 5.3.1.16, 5.3.1.24
  1-(5-phospho-beta-D-ribosyl)-5-[(5-phospho-beta-D-ribosylamino)methylideneamino]imidazole-4-carboxamide = 5-[(5-phospho-1-deoxy-D-ribulos-1-ylimino)methylamino]-1-(5-phospho-beta-D-ribosyl)imidazole-4-carboxamide [RHEA:15469]
  N-(5-phospho-beta-D-ribosyl)anthranilate = 1-(2-carboxyphenylamino)-1-deoxy-D-ribulose 5-phosphate [RHEA:21540]
  Location: Cytoplasm
  Function: Involved in both the histidine and tryptophan biosynthetic pathways.
  Evidence for the pathway: by sequence model
Step 4 of 5: Indole-3-glycerol phosphate synthase, gene trpC (Mvan_2816), UniProt A1T8X3, EC 4.1.1.48
  1-(2-carboxyphenylamino)-1-deoxy-D-ribulose 5-phosphate + H(+) = (1S,2R)-1-C-(indol-3-yl)glycerol 3-phosphate + CO2 + H2O [RHEA:23476]
  Evidence for the pathway: by sequence model

Pathway: L-tryptophan biosynthesis (amino-acid biosynthesis) in Mycolicibacterium vanbaalenii (strain DSM 7251 / JCM 13017 / BCRC 16820 / KCTC 9966 / NRRL B-24157 / PYR-1) (Mycobacterium vanbaalenii).
